Protein: DDIT3 (DNA damage inducible transcript 3)
Species: Homo sapiens
Database: PhosphoSitePlus regulatory sites
Protein type: Autophagy; DNA-binding; Oncoprotein; Transcription factor
UniProt: P35638

Modified sites with a known effect (6):
- S14 phosphorylation: PFSFGTLsSWELEAW | function: activity, inhibited | process: transcription, inhibited | PMID 12876286
- S15 phosphorylation: FSFGTLSsWELEAWY | function: activity, inhibited | process: transcription, inhibited | PMID 12876286
- S30 phosphorylation: EDLQEVLsSDENGGT | function: protein degradation; ubiquitination; activity, inhibited | process: transcription, inhibited | PMID 12876286; 27650555
- S31 phosphorylation: DLQEVLSsDENGGTY | function: activity, inhibited | process: transcription, inhibited | PMID 12876286
- S79 phosphorylation: EVTSTSQsPHSPDSS | process: transcription, altered | note: CHOP-Gal-4 chimeric protein induced a reporter gene expression. | PMID 8650547
- S82 phosphorylation: STSQSPHsPDSSQSS | process: transcription, altered | note: CHOP-Gal-4 chimeric protein induced a reporter gene expression. | PMID 8650547
